Up Regulation, Acetyl-CoA carboxylase-1 (ACC-1) leads to Increased, De Novo FA synthesis
Key event relationship 517, AOP-Wiki
Upstream event: Up Regulation, Acetyl-CoA carboxylase-1 (ACC-1)
Downstream event: Increased, De Novo FA synthesis

Part of:
- NR1I3 (CAR) suppression leading to hepatic steatosis (AOP 58)